Organism: Thermotoga neapolitana (strain ATCC 49049 / DSM 4359 / NBRC 107923 / NS-E)

Member: Queuine tRNA-ribosyltransferase, gene tgt (CTN_1144), UniProt B9K8N7, EC 2.4.2.29
  7-aminomethyl-7-carbaguanine + guanosine(34) in tRNA = 7-aminomethyl-7-carbaguanosine(34) in tRNA + guanine [RHEA:24104]
  Cofactors: Zn(2+)
  Evidence for the pathway: by sequence model

Pathway: tRNA-queuosine biosynthesis (trna modification) in Thermotoga neapolitana (strain ATCC 49049 / DSM 4359 / NBRC 107923 / NS-E).
